Reaction catalysed:
- albendazole + reduced [NADPH--hemoprotein reductase] + O2 = albendazole S-oxide + oxidized [NADPH--hemoprotein reductase] + H2O + H(+)
- fenbendazole + reduced [NADPH--hemoprotein reductase] + O2 = fenbendazole S-oxide + oxidized [NADPH--hemoprotein reductase] + H2O + H(+)
Rhea reactions: albendazole + reduced [NADPH--hemoprotein reductase] + O2 = albendazole S-oxide + oxidized [NADPH--hemoprotein reductase] + H2O + H(+) (RHEA:55924); fenbendazole + reduced [NADPH--hemoprotein reductase] + O2 = fenbendazole S-oxide + oxidized [NADPH--hemoprotein reductase] + H2O + H(+) (RHEA:55928)
Cofactors recorded on its proteins: heme (2)
Pathways recorded on its proteins:
- Lipid metabolism; arachidonate metabolism (1)
- Steroid hormone biosynthesis (1)
- Cofactor metabolism; retinol metabolism (1)
- Steroid metabolism; cholesterol metabolism (1)
- Lipid metabolism; fatty acid metabolism (1)

Swiss-Prot proteins (2 in 1 organisms):
- Homo sapiens (Human): CYP2J2 (P51589), CYP3A4 (P08684)

This is EC 1.14.14.73, albendazole monooxygenase (sufoxide-forming).
Other names: albendazole hydroxylase; albendazole sulfoxidase; CYP1A2; CYP2J2; CYP3A4
Class: Oxidoreductases (EC 1.-.-.-) > Acting on paired donors, with incorporation or reduction of molecular oxygen. The oxygen incorporated need not be derived from O2 (EC 1.14.-.-) > With reduced flavin or flavoprotein as one donor, and incorporation of one atom of oxygen (EC 1.14.14.-)
Comments:
- This is one of the activities carried out by some microsomal cytochrome P450 monooxygenases.
- A similar conversion is also carried out by a different microsomal enzyme (EC 1.14.13.32), but it is estimated that cytochrome P450s are responsible for 70% of the activity.
